IL17RD (interleukin 17 receptor D)
Signalling relations curated in SPIKE. Organism: Homo sapiens.

Interacts with: EGFR [PMID 18096367]